# Hypertension, Portal
Organism: Homo sapiens
Source: DisGeNet, disease

Members (4):
AVP, DGUOK, NOS3, VEGFA